Porphobilinogen
KEGG compound C00931

## Properties
- Formula: C10H14N2O4
- Exact mass: 226.0954
- Mol weight: 226.23

## Reactions
- 2 5-Aminolevulinate <=> Porphobilinogen + 2 H2O (R00036, EC 4.2.1.24)
- 4 Porphobilinogen + H2O <=> Hydroxymethylbilane + 4 Ammonia (R00084, EC 2.5.1.61)

## Pathways
- Porphyrin metabolism (map00860)
- Metabolic pathways (map01100)
- Biosynthesis of secondary metabolites (map01110)
- Microbial metabolism in diverse environments (map01120)
- Biosynthesis of cofactors (map01240)

## Modules
- Heme biosynthesis, plants and bacteria, glutamate => heme (M00121)
- Siroheme biosynthesis, glutamyl-tRNA => siroheme (M00846)
- Heme biosynthesis, animals and fungi, glycine => heme (M00868)
- Heme biosynthesis, bacteria, glutamyl-tRNA => coproporphyrin III => heme (M00926)

## Comment
- Porphyrin precursor

## Cross-references
- CAS: 487-90-1
- PubChem: 4184
- ChEBI: 17381
- KNApSAcK: C00007339
- PDB-CCD: PBG[PDBj]
- NIKKAJI: J6.026G
